RHEA:39007: a cholesterol ester(in) = a cholesterol ester(out)

Left side:
- a cholesterol ester [cholesteryl ester] (inside): CHEBI:17002; formula C28H45O2R, charge 0; SMILES *C(=O)O[C@H]1CC[C@@]2(C)C(=CC[C@H]3[C@@H]4CC[C@H]([C@H](C)CCCC(C)C)[C@@]4(C)CC[C@@H]32)C1
Right side:
- a cholesterol ester [cholesteryl ester] (outside): CHEBI:17002; formula C28H45O2R, charge 0; SMILES *C(=O)O[C@H]1CC[C@@]2(C)C(=CC[C@H]3[C@@H]4CC[C@H]([C@H](C)CCCC(C)C)[C@@]4(C)CC[C@@H]32)C1
Reaction SMILES (left to right): *C(=O)O[C@H]1CC[C@@]2(C)/C(=C\C[C@@]3([H])[C@]4([H])CC[C@]([H])([C@H](C)CCCC(C)C)[C@@]4(C)CC[C@@]32[H])C1>>*C(=O)O[C@H]1CC[C@@]2(C)/C(=C\C[C@@]3([H])[C@]4([H])CC[C@]([H])([C@H](C)CCCC(C)C)[C@@]4(C)CC[C@@]32[H])C1
Status: approved, transport across a membrane, chemically balanced.
Cross-references: Reactome R-HSA-8876731.2
General form of 2 reaction(s):
- cholesteryl (9Z-octadecenoate)(in) = cholesteryl (9Z-octadecenoate)(out) (RHEA:43348)
- cholesteryl (9Z,12Z)-octadecadienoate(in) = cholesteryl (9Z,12Z)-octadecadienoate(out) (RHEA:43356)

Enzymes curated in Swiss-Prot (7 proteins, 7 organisms):
- Bos taurus (Bovine): MTTP, Microsomal triglyceride transfer protein large subunit (P55156; physiological direction left-to-right; experimental; PMID:15897609)
- Homo sapiens (Human): MTTP, Microsomal triglyceride transfer protein large subunit (P55157; physiological direction left-to-right; experimental; PMID:15897609, PMID:16478722, PMID:8876250)
- Mus musculus (Mouse): Mttp, Microsomal triglyceride transfer protein large subunit (O08601; physiological direction left-to-right; experimental; PMID:15897609, PMID:18502767)
- Rattus norvegicus (Rat): Mttp, Microsomal triglyceride transfer protein large subunit (D4A1W8; physiological direction left-to-right; experimental; PMID:15897609)
- Danio rerio (Zebrafish) (Brachydanio rerio): mttp, Microsomal triglyceride transfer protein large subunit (A0A0R4IVV0; physiological direction left-to-right; by similarity)
- Mesocricetus auratus (Golden hamster): MTTP, Microsomal triglyceride transfer protein large subunit (P55158; physiological direction left-to-right; by similarity)
- Sus scrofa (Pig): MTTP, Microsomal triglyceride transfer protein large subunit (Q865F1; physiological direction left-to-right; by similarity)

Literature: PMID:16478722, PMID:24293641, PMID:15897609
